Candidate Homo sapiens genes, from OCR of the figure and alias matching: ATF2, DEPTOR, MLST8, MTOR, PTEN, TSC1, TSC2, RHEB, CDH2, MMP2, CDH1, PDK1, GSK3B, MDM2, BAX

Caption: A schematic diagram of the role of several miRNAs in triggering the PI3K/AKT signaling cascade in Cervical Cancer, LSCC and ESCC. Mounting studies have revealed that dysregulation of PI3K/AKT signaling pathway can play a crucial role in the carcinogenesis especially in squamous cell carcinomas. A recent study has detected that overexpression of miR-433 could suppress the growth and metastasis of cervical cancer cells via down-regulating the FAK/PI3K/AKT signaling cascade, and could enhance the apoptosis and caspase-3/-9 function. Moreover, miR-433 could promote the expression levels of p53 and Bax, and inhibit that of MDM2 in cervical cancer []. Further experiment has validated that miR-132 plays an oncogenic role in laryngeal squamous cell carcinoma by suppressing the expression of FOXO1, p27, and p21. Overexpression of this miRNA could promote cell proliferation and tumor growth via up-regulating cyclin D1 as well as activating the PI3K/AKT pathway in LSCC cells []. Another research has pointed out that miR-21 could have a significant role in enhancing cell proliferation, migration, invasion, and cell cycle, and suppressing apoptosis of human esophageal cancer cells via down-regulating the expression of PTEN and activating PI3K/AKT signaling pathway []. Green lines indicate the positive regulatory effect among miRNAs and their targets, and red lines depict negative ones among them. All information regarding the role of these miRNAs involved in the modulation of PI3K/AKT signaling cascade in various types of squamous cell carcinomas can be seen in Tables –
Paper: Role of PI3K/AKT pathway in squamous cell carcinoma with an especial focus on head and neck cancers. Soudeh Ghafouri-Fard, et al. Cancer Cell Int. 2022;22:254. PMC9375325, F1
Pathway figure: PI3K/AKT pathway in squamous cell carcinoma with an especial focus on head and neck cancers
